Norepinephrine
Biomphalaria glabrata, Comparative Toxicogenomics Database, MeSH D009638

Norepinephrine results in increased expression of mRNA:
- HSP70 (PMID 11682614)

Norepinephrine results in increased expression of protein:
- HSP70 (PMID 11682614)

Interactions in context:
- Prazosin inhibits the reaction [Norepinephrine results in increased expression of HSP70 mRNA] (PMID 11682614)
